T cell co-stimulatory pathways, subset differentiation, and effector mechanisms in xenotransplantation
T cell-mediated immune responses in xenotransplantation: mechanisms and therapeutic strategies. Ziyue Wang, et al. Front Immunol. 2026 Feb 23;17(NA). PMC12967941, F2

T cell co-stimulatory pathways, subset differentiation, and effector mechanisms in xenotransplantation. Multiple co-stimulatory ligands present on porcine endothelial cells bind cross-species to their corresponding receptors on human T cells. T cells activated via the pCD80/CD86–CD28 and pCD40–CD154 pathways generate inflammatory cytokines, such as TNF-α and IL-1β; these cytokines upregulate endothelial adhesion molecules (E-selectin, VCAM-1, and ICAM-1) and promote the recruitment of human T cells through L-selectin, VLA-4, and LFA-1, thereby facilitating the rejection reaction. Meanwhile, co-inhibitory pathways including pPD-L1–PD-1, pLAG-3–HLA-II, and pCD80/CD86–CTLA-4 also display cross-species reactivity. T cells activated through the indirect antigen recognition pathway possess co-stimulatory and co-inhibitory pathways similar to those in allografts in terms of molecular composition, such as CD40-CD154 and CD80/CD86-CD28/CTLA-4; however, they exhibit unique characteristics in terms of reaction intensity specific to xenotransplantation. Distinct THs assume a central regulatory function in adaptive immune responses through the secretion of cytokines and the provision of co-stimulatory signals. These signals coordinate and augment the differentiation and function of diverse immune cells, including B cells, phagocytes, neutrophils, NK cells, and CTLs. CTLs induce apoptosis of xeno-graft cells through perforin/granzyme and Fas/FasL pathways and are the principal effector cells in cell-mediated rejection. hAPC, human antigen-presenting cell; PEC, porcine vascular endothelial cell; CTLs, cytotoxic T lymphocytes

Candidate Homo sapiens genes, from OCR of the figure and alias matching: CD28, CTLA4, CD4, TRA, CD14
Candidate Mus musculus genes, from OCR of the figure and alias matching: Cd28, Ctla4, Cd4, pad, Pd, Cd14
